glutamate degradation IV

Organism: Mus musculus
Source: MouseCyc (gene list; steps from MetaCyc)

Identifier: PWY-4321
Synonyms: GABA shunt; 4-aminobutyrate shunt; γ-aminobutyrate shunt
Pathway class: L-glutamate Degradation
Evidence in the reference record: computational

Summary (from the reference record of this pathway):
Supporting evidence for this pathway in Chlamydomonas reinhardtii: This pathway is on the list of Accept-If-Predicted Pathways (AIPP) generated for the COMET project, which includes pathways that are present widely throughout the plant kingdom. The AIPP list contains pathways that are automatically accepted if they are predicted for any plant species database. However, AIPP pathways are not automatically imported into databases if they are not predicted by the Pathologic program.

Summary from MetaCyc:

4-aminobutanoate (GABA) is the major inhibitory neurotransmitter in the mammalian brain. Recent findings suggest that GABA has a role as a signal molecule in plants as well [PMID 15003233].

In both animals and plants GABA is produced by the cytosolic enzyme glutamate decarboxylase. GABA is degraded to succinate by the enzymes γ-aminobutyrate transaminase (pyruvate dependent) and NAD-dependent succinate semialdehyde dehydrogenase. The transamination of (GABA) with 2-oxoglutarate to form succinate semialdehyde was first discovered in mammalian brain [PMID 13044808].

The action of these three enzymes combined defines a short pathway known as the GABA shunt, since it channels glutamate into the the TCA cycle I (prokaryotic) bypassing two steps of that cycle. This eukaryotic pathway starts at the cytosol, where GABA is formed from glutamate. GABA then enters the mytochondrion, where the other two enzymes operate [PMID 15003233].

An alternative route of converting succinic semialdehyde is via the cytosolic enzyme γ-hydroxybutyrate dehydrogenase. The role of the alternative product 4-hydroxybutyrate in plants is unclear.

While mammals only have 2-oxoglutarate-dependent GABA-transaminase (see GABA shunt), both 2-oxoglutarate-dependent and pyruvate-dependent GABA-transaminase activities have been detected in crude plant extracts. The physiological roles and significance of this pathway include: 1) Assimilates carbons from glutamate to succinate which then enters the TCA cycle and thus functions as part of the mechanism plants use to maintain the carbon-nitrogen balance; 2) Protects plants from oxidative stress by providing the mitochondrial respiratory chain with NADH and succinate, generated in the succinic semialdehyde dehydrogenase reaction; 3) Glutamate decarboxylase (GAD) is activated by acidic pH, and that the reaction catalyzed by GAD removes protons suggesting the pathway may also regulate the cytosolic pH balance; 4) The intermediate metabolite γ-aminobutyrate (GABA) is speculated to function as a nitrogen storage form, a deterrent of plant pathogen, an osmo-regulator, and a plant signal molecule involved in pollen tube growth. For a comprehensive review see [PMID 15003233].

Reactions in order:
1. L-glutamate + H+ => 4-aminobutanoate + CO2 (EC 4.1.1.15; GLUTDECARBOX-RXN)
2. 4-aminobutanoate + 2-oxoglutarate => succinate semialdehyde + L-glutamate (EC 2.6.1.19; GABATRANSAM-RXN)
3. H+ + NADPH + succinate semialdehyde => NADP+ + 4-hydroxybutanoate (EC 1.1.1; RXN-11002)
4. 4-aminobutanoate + pyruvate => succinate semialdehyde + L-alanine (EC 2.6.1.96; RXN-6902)
   follows step 1
5. succinate semialdehyde + H2O + NAD+ => succinate + NADH + 2 H+ (EC 1.2.1.24; SUCCINATE-SEMIALDEHYDE-DEHYDROGENASE-RXN)
   follows step 2

Genes (4): Gad2, Gad1, Aldh5a1, Abat
